Working model illustrating the mechanism that underlies the role of RA in regulating LH-induced oocyte meiotic resumption
Intrafollicular Retinoic Acid Signaling Is Important for Luteinizing Hormone-Induced Oocyte Meiotic Resumption. Fupeng Wang, et al. Genes (Basel). 2023 Apr;14(4). PMC10137601, F7

Working model illustrating the mechanism that underlies the role of RA in regulating LH-induced oocyte meiotic resumption. The left indicates the previously reported pathway responsible for Zfp36 upregulation, and the right indicates the pathway identified in the present study.

Possible Homo sapiens genes, matched automatically to the figure's text: RBP4, AREG, EREG, EGFR, ELK1, EGR1, ZFP36, NPPC, CNP, NPR2, PDE3A
